Pathway figure: Activation of the Ras/Raf/MEK/ERK signaling pathway
Paper: Targeting the Ras/Raf/MEK/ERK pathway in hepatocellular carcinoma. Sufang Yang, et al. Oncol Lett. 2017 Mar;13(3):1041-1047. PMC5403244, F1

Caption: Activation of the Ras/Raf/MEK/ERK signaling pathway. •indicates a key protein regulated by phosphorylation. RTK, receptor tyrosine kinase; SOS, mammalian son-of-sevenless; Shc, Src homology 2 domain-containing protein; MEK, mitogen-activated protein kinase kinase; ERK, extracellular signal-regulated kinase.
